Organism: Desulfatibacillum aliphaticivorans

Sub-pathway: L-serine from 3-phospho-D-glycerate
Step 2 of 3: Phosphoserine aminotransferase, gene serC (Dalk_3380), UniProt B8FLC3, EC 2.6.1.52
  O-phospho-L-serine + 2-oxoglutarate = 3-phosphooxypyruvate + L-glutamate [RHEA:14329]
  4-(phosphooxy)-L-threonine + 2-oxoglutarate = (R)-3-hydroxy-2-oxo-4-phosphooxybutanoate + L-glutamate [RHEA:16573]
  Cofactors: pyridoxal 5'-phosphate
  Location: Cytoplasm
  Evidence for the pathway: by sequence model

Pathway: L-serine biosynthesis (amino-acid biosynthesis) in Desulfatibacillum aliphaticivorans.
